Clusterin Transporter in the Pathogenesis of Alzheimer’s Disease at the Blood–Brain Barrier Interface: A Systematic Review
The Role of Clusterin Transporter in the Pathogenesis of Alzheimer’s Disease at the Blood–Brain Barrier Interface: A Systematic Review. Muhammad Mazhar Fareed, et al. Biomolecules. 2022 Oct;12(10):1452. PMC9599067, F3

The route of Wnt/-catenin signaling. (A) Phosphorylation and degradation of beta-catenin are prevented when Wnt proteins bind to LR-P-5/6 and F-ZD, resulting in catenin stability, accumulation, and nuclear translocation, as well as pathway activation. (B) Once the Wnt antagonists Dkk-1, SOST, and s-FRP prevent Wnt binding to receptors, beta-catenin is phosphorylated by Ck-1 and GS-K-3 and then destroyed by the 26S proteasome. Rspo proteins and their receptors, LG-R-4, LG-R-5, and LG-R-6, positively control Wnt receptor Fz-d and Wnt co-receptor LR-P-5/6 at the cell surface, while E-3 ubiquitin ligases RN-F-43 and ZNR-F-3 negatively regulate them.

Text mining of the figure suggests these Homo sapiens genes: LRP6, LRP5, CTNNB1, LGR4, LGR5, LGR6, RNF43, ZNRF3, APC
